An enzyme

[Reaction]
  carbamoyl phosphate + L-lysine = phosphate + L-homocitrulline

[Reactions in KEGG]
  Carbamoyl phosphate + L-Lysine <=> Orthophosphate + L-Homocitrulline (R01396)

[Substrates]
  carbamoyl phosphate; L-lysine

[Products]
  phosphate; L-homocitrulline

The enzyme described above: lysine carbamoyltransferase
EC 2.1.3.8
Class: Transferases > Transferring one-carbon groups > Carboxy- and carbamoyltransferases
Systematic name: carbamoyl-phosphate:L-lysine carbamoyltransferase
Also called: lysine transcarbamylase

[Comment]
  Not identical with EC 2.1.3.3 ornithine carbamoyltransferase.

[History]
  EC 2.1.3.8 created 1986

[References]
  Hommes FA et al. Separation of ornithine and lysine activities of the ornithine-transcarbamylase-catalyzed reaction. Enzyme 29:271-7 (1983) PMID:6409607
